# Carbetocin (USAN/INN/BAN)
KEGG drug D07229
Also called: Duratocin (TN)

Properties
- Formula: C45H69N11O12S
- Exact mass: 987.4848
- Mol weight: 988.16

Efficacy
- Oxytocic, Oxytocin receptor agonist

Targets
- OXTR

Pathways of the targets
- Neuroactive ligand-receptor interaction (hsa04080)
- Oxytocin signaling pathway (hsa04921)

Classification
- Anatomical Therapeutic Chemical (ATC) classification > H SYSTEMIC HORMONAL PREPARATIONS, EXCL. SEX HORMONES AND INSULINS > H01 PITUITARY AND HYPOTHALAMIC HORMONES AND ANALOGUES > H01B POSTERIOR PITUITARY LOBE HORMONES > H01BB Oxytocin and analogues > H01BB03 Carbetocin
- Target-based classification of drugs > G Protein-coupled receptors > Rhodopsin family > Oxytocin > OXTR

Comment
- Oxytocin derivative
- Treatment of Prader-Willi syndrome; Prevention of post-partum hemorrhage due to uterine atony
- Same as: C18365
- ATC code: H01BB03

Cross-references
- CAS: 37025-55-1
- PubChem: 51091567
- LigandBox: D07229
- NIKKAJI: J268.177C
